Reactions and enzymes of one metabolic pathway
1. GDP-alpha-D-mannose = GDP-4-dehydro-alpha-D-rhamnose + H2O
   enzyme: GDP-mannose 4,6-dehydratase (EC 4.2.1.47) [Homo sapiens GMDS; Mus musculus Gmds; Escherichia coli K-12 gmd; Arabidopsis thaliana GMD1, MUR1]
   note: natural substrates
   ids: KEGG R00888; MetaCyc GDPMANDEHYDRA-RXN; SABIO-RK 588; BRENDA BR426
2. GDP-4-dehydro-6-deoxy-D-mannose <=> GDP-4-keto-6-L-deoxygalactose
   enzyme: no enzyme assigned; GDP-L-fucose synthase (EC 1.1.1.271) [Homo sapiens GFUS; Mus musculus Gfus; Escherichia coli K-12 fcl; Arabidopsis thaliana GER1, GER2]
   note: epimerization by GDP-L-fucose synthase (see R05692), subsequently R07060   Ref.: 1. J Bacteriol 180:998-1001 (1998); natural substrates
   ids: KEGG R07059; MetaCyc FCLEPIM-RXN
3. GDP-4-keto-6-L-deoxygalactose + NADPH + H+ <=> GDP-L-fucose + NADP+
   enzyme: no enzyme assigned; GDP-L-fucose synthase (EC 1.1.1.271) [Homo sapiens GFUS; Mus musculus Gfus; Escherichia coli K-12 fcl; Arabidopsis thaliana GER1, GER2]
   note: NADPH-dependent reduction by GDP-L-fucose synthase (see R05692), following after R07059   Ref.: 1. J Bacteriol 180:998-1001 (1998); natural substrates
   ids: KEGG R07060; MetaCyc FCLREDUCT-RXN
Gene names in square brackets are Swiss-Prot proteins with that EC number.

Pathway: GDP-L-fucose biosynthesis I (from GDP-D-mannose) (MetaCyc pathway; reactions matched in BKMS-react)